Relations of Homo sapiens LINC02025 in Comparative Toxicogenomics Database, through Pathway Commons

LINC02025 is affected by Lactic Acid [PMID 30851411].